Reaction catalysed:
- L-tyrosyl-[protein] + 3'-phosphoadenylyl sulfate = O-sulfo-L-tyrosine-[protein] + adenosine 3',5'-bisphosphate + H(+)
Rhea reactions: L-tyrosyl-[protein] + 3'-phosphoadenylyl sulfate = O-sulfo-L-tyrosine-[protein] + adenosine 3',5'-bisphosphate + H(+) (RHEA:16801)

Swiss-Prot proteins (15 in 11 organisms):
- Arabidopsis thaliana (Mouse-ear cress): TPST (Q3EDG5)
- Bos taurus (Bovine): TPST2 (Q3SYY2)
- Caenorhabditis briggsae: tpst-2 (A8XLL3)
- Caenorhabditis elegans: tpst-1 (O77081), tpst-2 (Q20351)
- Danio rerio (Zebrafish) (Brachydanio rerio): tpst1 (Q9PTE6)
- Drosophila melanogaster (Fruit fly): Tpst (Q9VYB7)
- Gallus gallus (Chicken): TPST2 (Q5ZJI0)
- Homo sapiens (Human): TPST1 (O60507), TPST2 (O60704)
- Macaca fascicularis (Crab-eating macaque) (Cynomolgus monkey): TPST2 (Q4R863)
- Mus musculus (Mouse): Tpst1 (O70281), Tpst2 (O88856)
- Rattus norvegicus (Rat): Tpst1 (Q3KR92), Tpst2 (Q5RJS8)

This is EC 2.8.2.20, protein-tyrosine sulfotransferase.
Other names: tyrosylprotein sulfotransferase
Class: Transferases (EC 2.-.-.-) > Transferring sulfur-containing groups (EC 2.8.-.-) > Sulfotransferases (EC 2.8.2.-)
Comments:
- The tyrosine residues of some specific proteins of rat pheochromocytoma cells act as acceptors.
- Formerly EC 2.8.2.n1.
